Mir7-1 (MGI:MGI:3619436)
Organism: Mus musculus
Type: Gene Ontology causal activity model

Annotated activities:
- Mir7-1 acts causally upstream of or within cellular response to lipopolysaccharide [PMID 21247879]
- Mir7-1 acts causally upstream of or within miRNA-mediated post-transcriptional gene silencing (occurs in stomach; occurs in mesenchymal stem cell; input Barx1) [PMID 21307095]
- Mir7-1 acts causally upstream of or within negative regulation of transcription by RNA polymerase II (input Pax6) [PMID 22764048]
- Mir7-1 acts causally upstream of or within cellular response to leukemia inhibitory factor [PMID 20439489]
- Mir7-1 acts causally upstream of or within response to bacterium [PMID 24205035]
- Mir7-1 acts causally upstream of or within type B pancreatic cell differentiation [PMID 22764048]
- Mir7-1 acts causally upstream of or within intestinal epithelial cell development (occurs in stomach; results in development of mesenchymal stem cell) [PMID 21307095]
- Mir7-1 acts causally upstream of or within negative regulation of pancreatic A cell differentiation [PMID 22764048]
- Mir7-1 acts causally upstream of or within long-term synaptic potentiation [PMID 25858512]
- Mir7-1 acts causally upstream of or within regulation of SMAD protein signal transduction [PMID 23390484]
- Mir7-1 acts causally upstream of or within post-transcriptional regulation of gene expression [PMID 20106983]
Other statements:
- Mir7-1 (part of RISC complex) [PMID 23185045]